OTU1 regulon
Saccharomyces cerevisiae S288c, YEASTRACT+

Systematic name: YFL044C
Product: ubiquitin-specific protease OTU1
Targets: 243 genes: 0 with DNA binding evidence, 243 with expression evidence, 0 with both
Sign: positive means that the factor raises the gene's expression

Microarray analysis - WT vs TF Deletion (indirect evidence; Reimand 2010, PMID 20385592). Strain BY4741; S288C; R1158. Condition: Standard YPD conditions Dataset ewxtracted from The Longhorn Array Database (LAD). Transcription factor gene deletion. Genes negatively regulated (43):
PHO5, THI2, YDR222W, STL1, CNN1, PRE4, CAF130, YGR139W, YGR164W, YHL026C, MRS3, DAN4, PTK1, YLL067C, FRE8, YLR232W, CDD1, YLR297W, YLR416C, YLR462W, YLR463C, YLR464W, YML083C, SPO20, MSS1,
RCH1, ARG80, NDE1, AQR1, YNL034W, YNL033W, YNR066C, IMA2, HPF1, PFK27, MSN1, IZH4, MPD1, FRE3, FRE5, MEP3, UGA2, CHS2

Microarray analysis - WT vs TF Deletion (indirect evidence; Reimand 2010, PMID 20385592). Strain BY4741; S288C; R1158. Condition: Standard YPD conditions Dataset ewxtracted from The Longhorn Array Database (LAD). Transcription factor gene deletion. Genes positively regulated (200):
FES1, OPY1, CKS1, TYR1, GPX2, DPB3, KRR1, RRP7, TRM8, RDI1, GET3, RPL31A, LHP1, YDL050C, YRB1, GCV1, PAA1, SSS1, DPB4, KIN1, RUB1, TAF12, GIR2, TAF10, ATC1,
YDR209C, CPP2, NSE3, RTT103, FCF1, SVF1, CNL1, BCP1, DXO1, RPL27B, VMA8, RAD23, SMB1, CHZ1, CAJ1, RSM18, UBC6, GLC7, EMP47, OTU1, QCR6, TAN1, ARO2, CEG1, TAF6,
NSA1, YGK1, USE1, TYW3, RPL11B, DRN1, YGR117C, PRE9, CLC1, PDX1, SKI6, CIR1, SER2, MRPL9, YGR228W, OSH7, CUP1-1, CUP1-2, LRP1, LSM12, CRP1, SEC28, EFM4, RPL34B, AGE2,
DOT5, URM1, DSN1, BUD19, ERG20, SFH5, LSM1, ALB1, CTK2, MRX12, POL31, YRA2, YKT6, ELF1, DBR1, RPT1, SRP21, VPH2, KTI12, AAN1, MAK11, MRT4, CAP1, VPS1, MTD1,
YLL037W, HIF1, PAM18, SED5, MLO50, SEC10, APS1, TOS4, HCR1, NMT1, YLR198C, YLR225C, YPT6, SEC72, YLR345W, RPL31B, BER1, RPS1A, CTK3, SEC65, GIM5, UTP14, TEM1, RPS1B, MFT1,
ABF2, MED11, RPL13B, FDO1, TIF34, SPT21, SSO2, CLN1, TIF11, PRE5, RPD3, PFS2, ATP11, STB1, YNL303W, RFC3, PCL1, YNL266W, SSU72, DUG3, RHO5, NOP13, YNL174W, BNI5, IGO1,
INN1, YNL120C, YAF9, OCA1, MKS1, RPC34, ARC35, DCP1, PAP2, SFM1, EXO1, ETT1, SGO1, CDC21, UFE1, DDP1, WTM2, RPN8, RBL2, YOR283W, RRG7, GNT1, MSC6, SCP1, SAM4,
PRM4, TAF14, SPC29, TFB2, VPS30, MRP51, IDI1, ELP3, YFS1, SWI1, SEC8, NOT5, LTP1, YPR170C, FUN12, ADE1, SHP1, SEC17, YBL036C, YBL028C, LAA2, HHT1, TEC1, RPL19A, GYP6
